Organic anion transporter (OAT1) inhibition leading to renal failure and mortality
Adverse outcome pathway 138, AOP-Wiki. Short name: OAT1 inhibition

Events in order:
1. Molecular initiating event: Inhibition, organic anion transporter 1 (OAT1) [molecular level]
2. Key event: Occurrence, renal proximal tubular necrosis [tissue level]
3. Key event: Increase, Oxidative Stress [molecular level]
4. Key event: Increased, blood uric acid concentration [tissue level]
5. Key event: Increased, blood potassium concentration [tissue level]
6. Key event: Occurrence, tophi (urate) deposition [tissue level]
7. Key event: Occurrence, cardiac arrhythmia [organ level]
8. Adverse outcome: Decrease, Population growth rate [population level]
9. Adverse outcome: Increased Mortality [population level]

Causal links:
- Inhibition, organic anion transporter 1 (OAT1) leads to Increased, blood uric acid concentration (adjacent, evidence high, quantitative understanding high)
- Occurrence, renal proximal tubular necrosis leads to Increased, blood potassium concentration (adjacent, evidence moderate)
- Occurrence, renal proximal tubular necrosis leads to Increased, blood uric acid concentration (adjacent)
- Increased, blood uric acid concentration leads to Occurrence, tophi (urate) deposition (adjacent, evidence high, quantitative understanding high)
- Increased, blood potassium concentration leads to Occurrence, cardiac arrhythmia (adjacent)
- Occurrence, cardiac arrhythmia leads to Increased Mortality (adjacent)
- Increase, Oxidative Stress leads to Occurrence, renal proximal tubular necrosis (non-adjacent)
- Increased, blood uric acid concentration leads to Increase, Oxidative Stress (non-adjacent)
- Occurrence, tophi (urate) deposition leads to Occurrence, renal proximal tubular necrosis (non-adjacent, evidence moderate)

Taxa (evidence): Gyps coprotheres (high), Gyps fulvus, Gyps bengalensis (high), Gyps africanus (high), Gyps himalayensis (high), Gallus gallus (high), Aegypius monachus (moderate), Gyps indicus (high)
Life stages: Adult (high)
Sex: Male, Female

Regulatory relevance (Increased Mortality):
Increased mortality is one of the most common regulatory assessment endpoints, along with reduced growth and reduced reproduction.

Regulatory relevance (Decrease, Population growth rate):
Maintenance of sustainable fish and wildlife populations (i.e., adequate to ensure long-term delivery of valued ecosystem services) is a widely accepted regulatory goal upon which risk assessments and risk management decisions are based.